MNXR205651: reaction in the MetaNetX namespace

Reaction: Protein-L-Cysteine (MNXM1563714) + H2O (WATER) = L-cysteine (MNXM738068)
Not balanced or not checked.

The same reaction in each source database:
- VMH HMR_7165: L-cysteine => Water + Protein-L-Cysteine
